MNXR194233: reaction in the MetaNetX namespace

Reaction: an N-(fatty acyl)-glycine (MNXM1133207) + CoA (MNXM727276) = a fatty acyl-CoA (MNXM1371183) + glycine (MNXM29)
Not balanced or not checked.
Compounds:
- an N-(fatty acyl)-glycine (MNXM1133207; chebi:149742), C3H3NO3*, charge -1, SMILES [*]C(=O)NCC(=O)[O-]
- CoA (MNXM727276; chebi:57287), C21H32N7O16P3S, charge -4, SMILES CC(C)(COP(=O)([O-])OP(=O)([O-])OC[C@H]1O[C@@H](N2C=NC3=C2N=CN=C3N)[C@H](O)[C@@H]1OP(=O)([O-])[O-])[C@@H](O)C(=O)NCCC(=O)NCCS
- a fatty acyl-CoA (MNXM1371183; chebi:77636), C22H31N7O17P3S*, charge -4, SMILES [*]C(=O)SCCNC(=O)CCNC(=O)[C@H](O)C(C)(C)COP(=O)([O-])OP(=O)([O-])OC[C@H]1O[C@@H](N2C=NC3=C2N=CN=C3N)[C@H](O)[C@@H]1OP(=O)([O-])[O-]
- glycine (MNXM29; chebi:57305), C2H5NO2, charge 0, SMILES [NH3+]CC(=O)[O-]

The same reaction in each source database:
- Rhea 64244: a fatty acyl-CoA + glycine = an N-(fatty acyl)-glycine + CoA + H(+)
